Reaction: Phosphatidylcholine (homo sapiens, C16:0, C18:0) cytosol (MNXM147593) + L-serine (MNXM737787) = Ps hs 16 0 18 0 (MNXM148479) + choline (MNXM90)
Not balanced or not checked.

The same reaction in each source database:
- BiGG: L-Serine + Phosphatidylcholine (homo sapiens, C16:0, C18:0) cytosol = Choline C5H14NO + Ps hs 16 0 18 0[c]

Names: PSSA1 hs 16 0 18 0

Source identifiers: BiGG PSSA1_hs_16_0_18_0
MetaNetX MNXR103276
